# Betaine--homocysteine S-methyltransferase 1 (BHMT, UniProt Q93088)

Organism: Homo sapiens
Cofactors: 4 Zinc (II) ion
EC: 2.1.1.5
Copies in the complex: 4

## Function
Involved in the regulation of homocysteine metabolism. Converts betaine and homocysteine to dimethylglycine and methionine, respectively. This reaction is also required for the irreversible oxidation of choline.

## Reactions catalysed
Betaine + Homocysteine => Dimethylglycine + L-Methionine
L-Cystathionine => Homocysteine